Complex: H-NS complex, dimeric
Organism: Escherichia coli K-12
Complex Portal accession: CPX-1965
Also called: DNA-binding protein H-NS; histone-like protein H-NS; nucleoid protein H-NS; nucleoid-associated transcriptional repressor H-NS; histone-like protein HLP-II; Protein B1; Protein H1
Assembly: Homodimer

Involved in bacterial nucleoid condensation and regulation of global gene expression by directly binding to promoter regions, regulation is generally negative although examples of positive regulation are known. Repression of transcription is mediated by cooperative spreading along the DNA (DNA stiffening) and by creating looped structures through formation of DNA-protein-DNA bridges. Recognises both structural and sequence-specific motifs in double-stranded DNA and binds preferably to bent DNA. Whilst dimerization is essential for its transcriptional repressor activity it may be the tetrameric form is more commonly found in vivo. Tetramerization is environmentally dependent and decreases under low ionic strength or temperature conditions. This environmental-dependency of the H-NS tetramer may allow for gene regulation under extreme conditions.

Properties: Homodimer, also forms homotetramer (CPX-1966) and possibly higher order oligomers. Dimer: MW ~ 30 kD Residue Leu30 appears to be essential for dimerization. NMR data suggests that the 2 central DNA binding regions are very flexible which supports the idea that H-NS has a strong binding affinity for bent DNA.

Gene Ontology: bacterial nucleoid DNA packaging (GO:0036386); DNA binding (GO:0003677); DNA-binding transcription factor activity (GO:0003700); bent DNA binding (GO:0003681); H-NS complex (GO:1990121); negative regulation of transcription, DNA-templated (GO:0045892); transcription regulatory region sequence-specific DNA binding (GO:0000976)

Components:
1. hns (DNA-binding protein H-NS, UniProt P0ACF8), 2 copies

PDB structures: 1ni8
Evidence: physical interaction evidence used in manual assertion (ECO:0000353); intact:EBI-6692727
References: PMID 17435766, PMID 18387844, PMID 10428473